Synthesis of Class A & B compounds
Design and synthesis of benzopyran-based inhibitors of the hypoxia-inducible factor-1 pathway with improved water solubility. Jalisa H. Ferguson, et al. J Enzyme Inhib Med Chem. 2017;32(1):992-1001. PMC6009948, S1

Synthesis of Class A & B compounds. (A) Synthesis of precursors. (B) Synthesis of Class A. (C) Synthesis of Class B. Reagents and conditions: (a) morpholine, K2CO3, ACN, room temperature, overnight; (b) BuLi, DMF, THF, −78 °C, 1 h; (c) aniline, InCl3, NaBH4, ACN, 20 min; (d) 3,4-dimethoxybenzenesulfonyl chloride, K2CO3, DCM, overnight; (e) cyclobutylamine, NaBH4, MeOH, overnight.
